Curated chemical-gene interactions, Comparative Toxicogenomics Database
Organism: Mus musculus

Interactions in context:
- ABCB1 protein results in increased susceptibility to the compound (PMID 21721528)

Compound: NSC73306 (MeSH C511311)
